# BCL6 (BCL6 transcription repressor)

Organism: Homo sapiens
Source: TRRUST v2
Content: regulatory links found by sentence-based text mining and checked by hand

Activated targets (1):
- MYC (MYC proto-oncogene, bHLH transcription factor): PMID 21394099

Repressed targets (15):
- BCL2L1 (BCL2 like 1): PMID 11777915
- BCL6 (BCL6 transcription repressor): PMID 12407182
- CCND2 (cyclin D2): PMID 15509806, 22723377
- CD80 (CD80 molecule): PMID 12860928
- CDKN1A (cyclin dependent kinase inhibitor 1A): PMID 16142238
- CDKN2B (cyclin dependent kinase inhibitor 2B): PMID 22723377
- CHEK1 (checkpoint kinase 1): PMID 18346918
- FCER2 (Fc epsilon receptor II): PMID 11342629
- HDAC7 (histone deacetylase 7): PMID 11929873
- IRF4 (interferon regulatory factor 4): PMID 10601358
- LITAF (lipopolysaccharide induced TNF factor): PMID 23795761
- NFKB1 (nuclear factor kappa B subunit 1): PMID 15611242
- PDCD2 (programmed cell death 2): PMID 20605493, 11854457, 17468402
- SUMO1 (small ubiquitin like modifier 1): PMID 22723377
- XBP1 (X-box binding protein 1): PMID 24821775

Targets, direction not stated (1):
- STAT3 (signal transducer and activator of transcription 3): PMID 17951530
